N-acetylneuraminate degradation in Lysinibacillus sphaericus (Bacillus sphaericus)

Class: Amino-sugar metabolism

Sub-pathway: D-fructose 6-phosphate from N-acetylneuraminate
Step 4 of 5: N-acetylglucosamine-6-phosphate deacetylase, gene nagA, UniProt Q84F86, EC 3.5.1.25
  N-acetyl-D-glucosamine 6-phosphate + H2O = D-glucosamine 6-phosphate + acetate [RHEA:22936]
  Cofactors: a divalent metal cation
  Evidence for the pathway: curator inference (PMID:12855720)
Step 5 of 5: Glucosamine-6-phosphate deaminase, gene nagB, UniProt P59686, EC 3.5.99.6
  alpha-D-glucosamine 6-phosphate + H2O = beta-D-fructose 6-phosphate + NH4(+) [RHEA:12172]
  Function: Catalyzes the reversible isomerization-deamination of glucosamine 6-phosphate (GlcN6P) to form fructose 6-phosphate (Fru6P) and ammonium ion.
